Proposed mechanisms underlying protection from disease progression to vascular complications in patients with long-standing T1D
Liver nucleotide biosynthesis is linked to protection from vascular complications in individuals with long-term type 1 diabetes. Ruchi Jain, et al. Sci Rep. 2020;10:11561. PMC7360755, F1

Schematic representation of the proposed mechanisms underlying protection from disease progression to vascular complications in patients with long-standing T1D. Higher insulin sensitivity and lower glucose levels (measured with HbA1c), and also lower accumulation of fat in the liver characterize patients with long-term T1D who never progress to vascular complications (NPs). In the liver cell, glycolytic intermediates are actively shunted into the pentose-phosphate pathway (PPP) as indicated by reduced essential cofactor thiamine, increased phenylalanine and reduced erythritol. Generated NADPH is used in reductive biosynthesis of glutathione and detoxification processes to maintain antioxidant capacity. Ribose-5-phosphate (R5P) generated in PPP, and serine, glycine and pyruvate generated in glycolysis are used in the one carbon metabolism and nucleotide biosynthesis to improve restorative capacity. Metabolism of essential amino acid tryptophan generates protective picolinic acid. Elevated factors are in red, reduced are in blue (Created with BioRender.com).

Possible Homo sapiens genes, matched automatically to the figure's text: PKM, MAGEE1, CD36
